Organism: Homo sapiens
Source: CORUM
Cell line: HEK 293T cells
Purification: anti tag coimmunoprecipitation
Reference: PMID 10485843

Subunits (3):
- SMAD4 (SMAD family member 4): Mothers against decapentaplegic homolog 4
- NCOR1 (nuclear receptor corepressor 1): Nuclear receptor corepressor 1
- SKI (SKI proto-oncogene): Ski oncogene

Complex: SMAD4-SKI-NCOR complex
Ski recruits the corepressor N-Cor to the SMAD proteins.
Functions: DNA binding; nucleus; transforming growth factor beta receptor signaling pathway; negative regulation of DNA-templated transcription
